EC 3.2.1.191: ginsenosidase type III

Reaction catalysed:
- a protopanaxadiol-type ginsenoside with two glucosyl residues at position 3 + 2 H2O = a protopanaxadiol-type ginsenoside with no glycosidic modification at position 3 + 2 D-glucopyranose
Comments:
- Ginsenosidase type III catalyzes the sequential hydrolysis of the 3-O-beta-D-(1->2)-glucopyranosyl bond followed by hydrolysis of the 3-O-beta-D-glucopyranosyl bond of protopanaxadiol ginsenosides.
- When acting for example on ginsenoside Rb1 the enzyme first generates ginsenoside XVII, and subsequently ginsenoside LXXV.
Class: Hydrolases (EC 3.-.-.-) > Glycosylases (EC 3.2.-.-) > Glycosidases, i.e. enzymes hydrolyzing O- and S-glycosyl compounds (EC 3.2.1.-)
Rhea reactions: (20S)-ginsenoside Rg3 + 2 H2O = (20S)-protopanaxadiol + 2 D-glucose (RHEA:40731); (20S)-ginsenoside Rb1 + 2 H2O = gypenoside LXXV + 2 D-glucose (RHEA:40735); (20S)-ginsenoside Rb2 + 2 H2O = (20S)-ginsenoside C-Y + 2 D-glucose (RHEA:40739); (20S)-ginsenoside Rd + 2 H2O = (20S)-ginsenoside C-K + 2 D-glucose (RHEA:40743)
